Unraveling the Regulatory Mechanism of Color Diversity in Camellia japonica Petals by Integrative Transcriptome and Metabolome Analysis
Unraveling the Regulatory Mechanism of Color Diversity in Camellia japonica Petals by Integrative Transcriptome and Metabolome Analysis. Mingyue Fu, et al. Front Plant Sci. 2021;12:685136. PMC8226227, F4

The analysis of DEGs in anthocyanin biosynthesis pathway. (A) The identification of all DEGs in anthocyanin biosynthesis pathway. The red font represents DEGs and the colored boxes represent the different branches of anthocyanin synthesis. (B) The heatmap analysis of all DEGs in anthocyanin biosynthesis pathway according to the FPKM value.
